Schema showing the signaling pathways stimulated by different treatments in MCF-7 cells
Combination of Ruthenium Complex and Doxorubicin Synergistically Inhibits Cancer Cell Growth by Down-Regulating PI3K/AKT Signaling Pathway. Ke Lin, et al. Front Oncol. 2020;10:141. PMC7041628, Figure 7

Schema showing the signaling pathways stimulated by different treatments in MCF-7 cells. The solid and dashed arrows illustrate the directed and indirect apoptotic signaling pathway upon treatment with Δ-Ru1, Dox, and the Δ-Ru1/Dox combination.
